Reaction: 1-Eicosapentenoylglycerophosphocholine (Delta 5, 8, 11, 14, 17), Sn1-Lpc (20:5) (MNXM744814) [side 1] = 1-Eicosapentenoylglycerophosphocholine (Delta 5, 8, 11, 14, 17), Sn1-Lpc (20:5) (MNXM744814) [side 2]
Mass and charge balanced. Transport between compartments.
Compounds:
- 1-Eicosapentenoylglycerophosphocholine (Delta 5, 8, 11, 14, 17), Sn1-Lpc (20:5) (MNXM744814; biggM:pcholn205_hs), C28H49NO7P, charge 1, SMILES CC/C=C/C/C=C/C/C=C/C/C=C/C/C=C/CCCC(=O)OC[C@@H](O)COP(=O)(O)OCC[N+](C)(C)C

The same reaction in each source database:
- BiGG: 1-Eicosapentenoylglycerophosphocholine (Delta 5, 8, 11, 14, 17), Sn1-Lpc (20:5) [model boundary] = 1-Eicosapentenoylglycerophosphocholine (Delta 5, 8, 11, 14, 17), Sn1-Lpc (20:5) [extracellular]
- BiGG: 1-Eicosapentenoylglycerophosphocholine (Delta 5, 8, 11, 14, 17), Sn1-Lpc (20:5) [cytosol] = 1-Eicosapentenoylglycerophosphocholine (Delta 5, 8, 11, 14, 17), Sn1-Lpc (20:5) [extracellular]

Names: Exchange of 1-Eicosapentenoylglycerophosphocholine (Delta 5, 8, 11, 14, 17), Sn1-Lpc (20:5); Transport of 1-Eicosapentenoylglycerophosphocholine (Delta 5, 8, 11, 14, 17), Sn1-Lpc (20:5), Vescicular

Source identifiers: BiGG EX_pcholn205_hs_e, BiGG PCHOLN205_HSt1e
MetaNetX MNXR156980
